MNXR104863: Thiazole synthesis from xylulose

Reaction: 4-hydroxybenzyl alcohol (MNXM107505) + CO2 (MNXM13) + a reduced ferredoxin [iron-sulfur] cluster (MNXM169) + pyruvate (MNXM23) + NH4(+) (MNXM729302) + 5-(2-hydroxyethyl)-4-methylthiazole (MNXM962) + H2O (WATER) = an oxidized ferredoxin [iron-sulfur] cluster (MNXM178) + 1-deoxy-D-xylulose (MNXM732961) + L-cysteine (MNXM738068) + L-tyrosine (MNXM76)
Not balanced or not checked.
Compounds:
- 4-hydroxybenzyl alcohol (MNXM107505; chebi:67410), C7H8O2, charge 0, SMILES OCC1=CC=C(O)C=C1
- CO2 (MNXM13; chebi:16526), CO2, charge 0, SMILES O=C=O
- a reduced ferredoxin [iron-sulfur] cluster (MNXM169; metacycM:Reduced-ferredoxins), Fe2S2*8, charge 1, SMILES [*][*][Fe+2]1([*][*])[S-2][Fe+3]([*][*])([*][*])[S-2]1
- pyruvate (MNXM23; chebi:15361), C3H3O3, charge -1, SMILES CC(=O)C(=O)[O-]
- NH4(+) (MNXM729302; chebi:28938), H4N, charge 1, SMILES [H][N+]([H])([H])[H]
- 5-(2-hydroxyethyl)-4-methylthiazole (MNXM962; chebi:17957), C6H9NOS, charge 0, SMILES CC1=C(CCO)SC=N1
- H2O (WATER; mnx:WATER), H2O, charge 0, SMILES [H]O[H]
- an oxidized ferredoxin [iron-sulfur] cluster (MNXM178; metacycM:Oxidized-ferredoxins), Fe2S2*8, charge 2, SMILES [*][*][Fe+3]1([*][*])[S-2][Fe+3]([*][*])([*][*])[S-2]1
- 1-deoxy-D-xylulose (MNXM732961; biggM:dxyl), C5H10O4, charge 0, SMILES CC1(O)OCC(O)C1O
- L-cysteine (MNXM738068; chebi:35235), C3H7NO2S, charge 0, SMILES [NH3+][C@@H](CS)C(=O)[O-]
- L-tyrosine (MNXM76; chebi:58315), C9H11NO3, charge 0, SMILES [NH3+][C@@H](CC1=CC=C(O)C=C1)C(=O)[O-]

The same reaction in each source database:
- BiGG THZSN_1 (Thiazole synthesis from xylulose): 4-Methyl-5-(2-hydroxyethyl)-thiazole + CO2 CO2 + H+ + H2O H2O + Ammonium + Pyruvate + 4-Hydroxy-benzyl alcohol + Reduced ferredoxin = L-Cysteine + 1-deoxy-D-xylulose + L-Tyrosine + Oxidized ferredoxin
